Relations of Homo sapiens SLC7A7 in PathBank, through Pathway Commons
These relations were computed from reaction records, so a cited paper may support only one of the underlying steps.

SLC7A7 catalyses a step that follows the step catalysed by ATP1B4 [PMID 8833915, 9159180, 10456317, 11546643, 14770310, 18195088]; SLC28A1; SLC28A2; SLC28A3; SLC29A1.
SLC7A7 catalyses a step that precedes the step catalysed by BCAT1 [PMID 6933702, 9165094, 11546643, 18195088]; SLC28A2; SLC28A3; SLC29A1.